MNXR167754: reaction in the MetaNetX namespace

Reaction: reduced [NADPH--hemoprotein reductase] + an omega-hydroxy fatty acid + O2 = oxidized [NADPH--hemoprotein reductase] + an omega-oxo fatty acid + 2 H2O
Not balanced or not checked.
Compounds:
- reduced [NADPH--hemoprotein reductase] (MNXM1090405; rheaG:11964)
- an omega-hydroxy fatty acid (MNXM729098; chebi:76307), C2H3O3*, charge -1, SMILES O=C([O-])[*]CO
- O2 (MNXM735438; chebi:15379), O2, charge 0, SMILES O=O
- oxidized [NADPH--hemoprotein reductase] (MNXM1090406; rheaG:11965)
- an omega-oxo fatty acid (MNXM12528; chebi:76309), C2HO3*, charge -1, SMILES O=C[*]C(=O)[O-]
- H2O (WATER; mnx:WATER), H2O, charge 0, SMILES [H]O[H]

The same reaction in each source database:
- Rhea 40123: an omega-hydroxy fatty acid + reduced [NADPH--hemoprotein reductase] + O2 = an omega-oxo fatty acid + oxidized [NADPH--hemoprotein reductase] + 2 H2O + H(+)
